LacR regulon
Bifidobacterium longum NCC2705, RegPrecise 3

Biological process: Lactose utilization
Effector: Lactose
Regulator family: LacI
Regulator locus tag: BL1774
Regulog: LacR - Bifidobacteriaceae
Regulator type: Transcription factor
Size: 2 genes in 2 operons
Method: comparative genomics reconstruction; positions are relative to the first gene's start codon

Regulated operons:
Operon lacZ
  Sites: ATTGATTTTGTAAAGTAAG at -326 (score 3.9); AAAGCATTGGTAAACAAGG at -235 (score 3.7)
  lacZ (BL0978): Beta-galactosidase (EC 3.2.1.23)
Operon lacR
  Sites: CACTATGTAGTAAAGTTAT at -69 (score 4.2); AGTTATTTACTGAAATACT at -56 (score 4.4)
  lacR (BL1774): Transcriptional regulator of lactose utilization, LacI family
